A KEGG ortholog group

## Reactions catalysed
* dTDP-glucose + 2 NAD+ + H2O <=> dTDP-D-glucuronate + 2 NADH + 2 H+ (R11471)

## Pathways
* Polyketide sugar unit biosynthesis (map00523)
* Biosynthesis of secondary metabolites (map01110)

Name of this ortholog: dTDP-alpha-D-glucose dehydrogenase
KEGG ortholog K21331
Symbol: calS8, atmS8
EC: 1.1.1.-

## Cross-references
* COG: COG0677

## References
* Singh S et al. Structural Characterization of CalS8, a TDP-alpha-D-Glucose Dehydrogenase Involved in Calicheamicin Aminodideoxypentose Biosynthesis. J Biol Chem 290:26249-58 (2015) doi:10.1074/jbc.M115.673459
* Peltier-Pain P et al. Characterization of Early Enzymes Involved in TDP-Aminodideoxypentose Biosynthesis en Route to Indolocarbazole AT2433. Chembiochem 16:2141-6 (2015) PMID:26289554 [atmS8]
* Ahlert J et al. The calicheamicin gene cluster and its iterative type I enediyne PKS. Science 297:1173-6 (2002) PMID:12183629 [calS8]
